Reaction: H+ + NADPH + 2-Methylpentanal <-> NADP+ + 2-Methylpentanol (SABIO-RK)
MetaNetX Reaction: MNXR130074

Cryptococcus flavus: aldehyde reductase (EC 1.1.1.21).
  NADPH + 2-Methylpentanal + H+ => 2-Methylpentanol + NADP+; rate law Michaelis-Menten; recombinant; pH 7, 25 °C; kcat 6.2 s^-1, kcat/Km(2-Methylpentanal) 3500 M^-1 s^-1, concentration(NADPH) 0.00022 M, Km(2-Methylpentanal) 0.0018 M